Cntn5, contactin 5 (Rattus norvegicus)

Lipid-related gene in the LIPID MAPS Proteome Database (LMP012865). Gene ID 114589. UniProt P97527.

Synonyms: Nb-2;
Map Location: 8q11
Summary: neural adhesion molecule [RGD, Feb 2006]
GO process: cell adhesion (NAS); sensory perception of sound (IEA)
GO component: anchored component of membrane (IEA); cytoplasm (IEA); plasma membrane (IEA)
Domains: Fibronectin type III; Immunoglobulin I-set; Immunoglobulin subtype; Immunoglobulin subtype 2; Immunoglobulin-like domain; Immunoglobulin-like fold